MNXR164494: reaction in the MetaNetX namespace

Reaction: itaconate + a reduced flavin + O2 = an oxidized flavin + 2-Hydroxyparaconate + H2O
Not balanced or not checked.
Compounds:
- itaconate (MNXM1747; chebi:17240), C5H4O4, charge -2, SMILES C=C(CC(=O)[O-])C(=O)[O-]
- a reduced flavin (MNXM728238; chebi:62787), C12H11N4O2*, charge 0, SMILES [*]N1C2=CC(C)=C(C)C=C2NC2=C1NC(=O)NC2=O
- O2 (MNXM735438; chebi:15379), O2, charge 0, SMILES O=O
- an oxidized flavin (MNXM729100; chebi:60531), C12H8N4O2*, charge -1, SMILES [*]N1C2=CC(C)=C(C)C=C2N=C2C(=O)[N-]C(=O)N=C21
- 2-Hydroxyparaconate (MNXM814665; keggC:C21632), C5H6O5, charge 0, SMILES O=C1CC(O)(C(=O)O)CO1
- H2O (WATER; mnx:WATER), H2O, charge 0, SMILES [H]O[H]
EC numbers: 1.14.14

The same reaction in each source database:
- MetaCyc RXN-19903: itaconate + dioxygen + a reduced [NADPH-hemoprotein reductase] + H+ => 2-hydroxyparaconate + H2O + an oxidized [NADPH-hemoprotein reductase]
